A compound

[Properties]
- Formula: C12H7Cl3
- Exact mass: 255.9613
- Mol weight: 257.543

This compound is 2,3,6-Trichlorobiphenyl.
KEGG compound C14359
Also called: PCB 24

[Cross-references]
- CAS: 55702-45-9
- PubChem: 17395359
- ChEBI: 34225
- NIKKAJI: J147.961J
